Candidate Homo sapiens genes, from OCR of the figure and alias matching: SLC26A4, NKX2-1

Caption: a The carotenoid biosynthetic pathway in higher plants. Modified according to [, ]. PSY, phytoene synthase; PDS, phytoene desaturase; ZDS, ζ-carotene desaturase; CRTISO, carotenoid isomerase; LCYB, lycopene β-cyclase; LCYE, lycopene ε-cyclase; BCH, β-carotene hydroxylase; CYP450-BCH, carotenoid β-ring hydroxylase of cytochrome P450 family; CYP450-ECH, carotenoid ε-ring hydroxylase of cytochrome P450 family; ZEP, zeaxanthin epoxidase; NSY, neoxanthin synthase; CCD, carotenoid cleavage dioxygenase; NCED, 9-cis-epoxycarotenoid dioxygenase. b Bilberry fruit developmental stages. S1, flower; S2, small unripe green fruit; S3, large unripe green fruit; S4, ripening purple fruit; S5, fully ripe blue fruit
Paper: Carotenoid metabolism during bilberry (Vaccinium myrtillus L.) fruit development under different light conditions is regulated by biosynthesis and degradation. Katja Karppinen, et al. BMC Plant Biol. 2016;16:95. PMC4839083, F1
Pathway figure: a The carotenoid biosynthetic pathway in higher plants
